REV1 (SGD:S000005873)
Organism: Saccharomyces cerevisiae S288C
Type: Gene Ontology causal activity model

Annotated activities:
- REV1 has DNA-directed DNA polymerase activity [direct assay: PMID 8751446]
- REV1 has deoxycytidyl transferase activity [direct assay: PMID 8751446]
- REV1 acts in error-free translesion synthesis [direct assay: PMID 8751446]
- REV1 acts in error-prone translesion synthesis [genetic interaction: PMID 9765213]
Other statements:
- REV1 (located in chromatin) [direct assay: PMID 16546083]
- REV1 (located in cytoplasm) [high throughput direct assay: PMID 22842922]
- REV1 (located in mitochondrion) [direct assay: PMID 16452144]
- REV1 (located in nucleus) [high throughput direct assay: PMID 22842922]
- REV1 (located in replication fork) [physical interaction: PMID 17517887]